MTMR1 (Homo sapiens): relations recorded in Recon X
These relations were computed from reaction records, so a cited paper may support only one of the underlying steps.

MTMR1 catalyses a step that follows the step catalysed by FLAD1 [PMID 14977409, 16643857, 17049878, 17466261].
MTMR1 catalyses a step that precedes the step catalysed by DEGS1 [PMID 9188692, 14977409, 17466261]; ENPP1 [PMID 1315502, 14977409, 17466261]; PRODH2 [PMID 10192398, 14977409, 17466261].
MTMR1 controls transport of the chemical FAD [PMID 14977409, 17466261].